Organism: Endomicrobium trichonymphae

Sub-pathway: L-valine from pyruvate
Step 3 of 4: Dihydroxy-acid dehydratase, gene ilvD (TGRD_687), UniProt B1GYS7, EC 4.2.1.9
  (2R)-2,3-dihydroxy-3-methylbutanoate => 3-methyl-2-oxobutanoate + H2O [RHEA:24809]
  (2R,3R)-2,3-dihydroxy-3-methylpentanoate => (S)-3-methyl-2-oxopentanoate + H2O [RHEA:27694]
  Cofactors: [2Fe-2S] cluster, Mg(2+)
  Function: Functions in the biosynthesis of branched-chain amino acids. Catalyzes the dehydration of (2R,3R)-2,3-dihydroxy-3-methylpentanoate (2,3-dihydroxy-3-methylvalerate) into 2-oxo-3-methylpentanoate (2-oxo-3-methylvalerate) and of (2R)-2,3-dihydroxy-3-methylbutanoate (2,3-dihydroxyisovalerate) into 2-oxo-3-methylbutanoate (2-oxoisovalerate), the penultimate precursor to L-isoleucine and L-valine, respectively.
  Evidence for the pathway: by sequence model

Pathway: L-valine biosynthesis (amino-acid biosynthesis) in Endomicrobium trichonymphae.
